IGSF9B
Organism: Homo sapiens
Identifier: Q9UPX0
Protein name: Protein turtle homolog B

Regulation collected from pathway and interaction resources:
LILRA3 (Leukocyte immunoglobulin-like receptor subfamily A member 3) acts on IGSF9B [Cellinker; PMID 32589946]
NEGR1 (Neuronal growth regulator 1) acts on IGSF9B [Cellinker, Wojtowicz2020; PMID 32822567]

Intercellular roles and location: adhesion, cell adhesion, cell surface, intracellular, plasma membrane, plasma membrane transmembrane, transmembrane, transmembrane predicted